FTO m6A Demethylase in Obesity and Cancer: Implications and Underlying Molecular Mechanisms
FTO m6A Demethylase in Obesity and Cancer: Implications and Underlying Molecular Mechanisms. Sarah Kassem Azzam, et al. Int J Mol Sci. 2022 Apr;23(7):3800. PMC8998816, F2

FTO upregulation in various human cancers and its molecular implications as an m6A demethylase, indicated by the regulation of different targets and affected signaling pathways. (A) FTO upregulation in AML modulates ASB2/RARA levels, hence, promoting AML cellular viability and proliferation. FTO inhibition via FB23-2 inhibits AML progression, by upregulating ASB2/RARA and downregulating MYC/CEBPA. (B) Given FTO’s tumorigenic role in glioblastoma, its inhibition via MA2 suppresses GSCs self-renewal and tumorigenesis. Additionally, inhibiting FTO using R-2HG exerts anti-tumor functions in lethal glioma and leukemia by modulating MYC/CEBPA levels. (C) FTO upregulation in CSCC induces chemo-radiotherapy resistance by increasing β-catenin and activating the ERCC1 pathway. E2F1/MYC are also upregulated targets in CSCC that promote oncogenic functions. (D) FTO overexpression in lung cancer upregulates MZF1 and USP7 levels via modulating their m6A levels. Thus, promoting lung cancer cells’ proliferation, invasion, and colony formation, while inhibiting their apoptosis. (E) In breast cancer cells, FTO upregulation demethylates BNIP3 as a downstream target and downregulates it in a YTHDF2-independent manner, and promoting oncogenic roles like metastasis. (F) In melanoma, upregulated FTO and reduced m6A levels, stabilize melanoma-promoting genes namely, PDCD1, CXCR4, and SOX10 in a YTHDF2-mediated process. Consequently, increasing melanoma migration, proliferation, and immunotherapy resistance. (G) In endometrial carcinoma, higher HOXB13 expression activates Wnt signaling and promotes metastasis. (H) In pancreatic cancer, FTO overexpression leads to upregulating c-MYC oncogene and enhancing pancreatic cancer proliferation. FTO’s additional role as a tumor suppressor in pancreatic cancer is discussed in the text. Abbreviations: ASB2: Ankyrin repeat and SOCS box protein 2; RARA: retinoic acid receptor α; GSCs: glioblastoma stem cells; MA: Meclofenamic acid; R-2HG: R-2-hydroxyglutarate; ERCC1: excision repair cross-complementation group 1; MZF1: Myeloid Zinc Finger Protein 1; USP7: ubiquitin-specific protease-7; BNIP3: BCL2 Interacting Protein 3; HOXB13: homeobox transcription factor.

Candidate Homo sapiens genes, from OCR of the figure and alias matching: FTO, YTHDF2, RARA, ASB2, CEBPA, HOXB13, SOX10, PDCD1, CXCR4, BNIP3, MZF1, ERCC1, E2F1, IL2
Candidate Mus musculus genes, from OCR of the figure and alias matching: Fto, Myc, Ythdf2, Rara, Asb2, Cebpa, Hoxb13, Sox10, Pdcd1, Cxcr4, Bnip3, Mzf1, Ercc1, E2f1, Il2
